MNXR200572: reaction in the MetaNetX namespace

Reaction: a 5'-triphospho-ribonucleotide-[mRNA] + H(+) + ATP = diphosphate + a 5'-Ap4-capped-[RNA]
Mass and charge balanced.
Compounds:
- a 5'-triphospho-ribonucleotide-[mRNA] (MNXM1133913; metacycM:5-ppp-RiboNuc-mRNA), C5H7O16P4*2, charge -5, SMILES [*]OP(=O)([O-])O[C@H]1[C@@H](O)[C@H]([*])O[C@@H]1COP(=O)([O-])OP(=O)([O-])OP(=O)([O-])[O-]
- H(+) (MNXM1; mnx:PROTON), H, charge 1, SMILES [H+]
- ATP (MNXM3; chebi:30616), C10H12N5O13P3, charge -4, SMILES NC1=NC=NC2=C1N=CN2[C@@H]1O[C@H](COP(=O)([O-])OP(=O)([O-])OP(=O)([O-])[O-])[C@@H](O)[C@H]1O
- diphosphate (MNXM11; chebi:33019), HO7P2, charge -3, SMILES [H]OP(=O)([O-])OP(=O)([O-])[O-]
- a 5'-Ap4-capped-[RNA] (MNXM1562666; metacycM:A-5-prime-Ap4-capped-RNA), C15H19N5O22P5*2, charge -5, SMILES [*]OP(=O)([O-])O[C@H]1[C@@H](O)[C@H]([*])O[C@@H]1COP(=O)([O-])OP(=O)([O-])OP(=O)([O-])OP(=O)([O-])OC[C@H]1O[C@@H](N2C=NC3=C(N)N=CN=C32)[C@H](O)[C@@H]1O

The same reaction in each source database:
- MetaCyc RXN0-7397: ATP + a 5'-triphospho-ribonucleotide-[mRNA] + H+ => a 5'-Ap4-capped-[RNA] + diphosphate
